# ATP7B (ATPase copper transporting beta)

Organism: Homo sapiens
Source: PhosphoSitePlus regulatory sites

Modified sites with a known effect (6):
- S340 phosphorylation: GSGTDHRsSSSHSPG | function: intracellular localization; protein conformation | note: mutant does not return to TGN in response to copper depletion;  S340/341A mutant shifts ATP7B from trans-Golgi Network (TGN) to vesicles | PMID 22898812
- S341 phosphorylation: SGTDHRSsSSHSPGS | function: intracellular localization; protein conformation | note: mutant does not return to TGN in response to copper depletion;  S340/341A mutant shifts ATP7B from trans-Golgi Network (TGN) to vesicles | PMID 22898812
- S478 phosphorylation: APDILAKsPQSTRAV | function: protein stabilization; intracellular localization | note: protein trafficking | PMID 21189263
- S481 phosphorylation: ILAKSPQsTRAVAPQ | function: protein stabilization; intracellular localization | note: protein trafficking | PMID 21189263
- S1121 phosphorylation: AHSERPLsAPASHLN | domain Hydrolase | function: protein stabilization; intracellular localization | note: protein trafficking | PMID 21189263
- S1453 phosphorylation: DDDGDKWsLLLNGRD | function: protein stabilization; intracellular localization | note: protein trafficking | PMID 21189263

Protein type: EC 3.6.3.54; Hydrolase; Membrane protein, integral; Membrane protein, multi-pass; Transporter; Transporter, ion channel; Vesicle
UniProt: P35670
